Pathway: chorismate biosynthesis
Organism: Staphylococcus aureus (strain USA300 / TCH1516)

Class: Metabolic intermediate biosynthesis

Sub-pathway: chorismate from D-erythrose 4-phosphate and phosphoenolpyruvate
Step 2 of 7: 3-dehydroquinate synthase, gene aroB (USA300HOU_1403), UniProt A8Z445, EC 4.2.3.4
  7-phospho-2-dehydro-3-deoxy-D-arabino-heptonate = 3-dehydroquinate + phosphate [RHEA:21968]
  Cofactors: Co(2+), Zn(2+), NAD(+)
  Location: Cytoplasm
  Evidence for the pathway: by sequence model
Step 3 of 7: 3-dehydroquinate dehydratase, gene aroD (USA300HOU_0836), UniProt A8Z1D4, EC 4.2.1.10
  3-dehydroquinate = 3-dehydroshikimate + H2O [RHEA:21096]
  Function: Involved in the third step of the chorismate pathway, which leads to the biosynthesis of aromatic amino acids. Catalyzes the cis-dehydration of 3-dehydroquinate (DHQ) and introduces the first double bond of the aromatic ring to yield 3-dehydroshikimate.
  Evidence for the pathway: by sequence model
Step 4 of 7: Shikimate dehydrogenase (NADP(+)), gene aroE (USA300HOU_1597), UniProt A8Z4D5, EC 1.1.1.25
  shikimate + NADP(+) = 3-dehydroshikimate + NADPH + H(+) [RHEA:17737]
  Function: Involved in the biosynthesis of the chorismate, which leads to the biosynthesis of aromatic amino acids. Catalyzes the reversible NADPH linked reduction of 3-dehydroshikimate (DHSA) to yield shikimate (SA).
  Evidence for the pathway: by sequence model
Step 5 of 7: Shikimate kinase, gene aroK (USA300HOU_1539), UniProt A8Z477, EC 2.7.1.71
  shikimate + ATP = 3-phosphoshikimate + ADP + H(+) [RHEA:13121]
  Cofactors: Mg(2+)
  Location: Cytoplasm
  Function: Catalyzes the specific phosphorylation of the 3-hydroxyl group of shikimic acid using ATP as a cosubstrate.
  Evidence for the pathway: by sequence model
Step 6 of 7: 3-phosphoshikimate 1-carboxyvinyltransferase, gene aroA (USA300HOU_1402), UniProt A8Z444, EC 2.5.1.19
  3-phosphoshikimate + phosphoenolpyruvate => 5-O-(1-carboxyvinyl)-3-phosphoshikimate + phosphate [RHEA:21256]
  Location: Cytoplasm
  Function: Catalyzes the transfer of the enolpyruvyl moiety of phosphoenolpyruvate (PEP) to the 5-hydroxyl of shikimate-3-phosphate (S3P) to produce enolpyruvyl shikimate-3-phosphate and inorganic phosphate.
  Evidence for the pathway: by sequence model
Step 7 of 7: Chorismate synthase, gene aroC (USA300HOU_1404), UniProt A8Z446, EC 4.2.3.5
  5-O-(1-carboxyvinyl)-3-phosphoshikimate = chorismate + phosphate [RHEA:21020]
  Cofactors: FMNH2
  Evidence for the pathway: by sequence model
